TBC1 domain family member 23 (gene TBC1D23, UniProt Q9NUY8, HMDBP13727); also called HCV non-structural protein 4A-transactivated protein 1

Organism: Homo sapiens
Specific function: Putative Rab GTPase-activating protein which plays a role in vesicular trafficking (PubMed:28823707). Involved in endosome-to-Golgi trafficking. Acts as a bridging protein by binding simultaneously to golgins, including GOLGA1 and GOLGA4, located at the trans-Golgi, and to the WASH complex, located on endosome-derived vesicles (PubMed:29084197, PubMed:29426865). Together with WDR11 complex facilitates the golgin-mediated capture of vesicles generated using AP-1 (PubMed:29426865). Plays a role in brain development, including in cortical neuron positioning (By similarity). May also be important for neurite outgrowth, possibly through its involvement in membrane trafficking and cargo delivery, 2 processes that are essential for axonal and dendritic growth (By similarity). May act as a general inhibitor of innate immunity signaling, strongly inhibiting multiple TLR and dectin/CLEC7A-signaling pathways. Does not alter initial activation events, but instead affects maintenance of inflammatory gene expression several hours after bacterial lipopolysaccharide (LPS) challenge (By similarity).
Domains: Rhodanese (PF00581), TBC (PF00566)

Associated metabolites:
Lipopolysaccharide

Gene Ontology:
Biological process: brain development; neuron projection development; vesicle tethering to Golgi; retrograde transport, endosome to Golgi; vesicle-mediated transport; embryonic brain development
Cellular component: cytosol; cytoplasmic vesicle; trans-Golgi network; Golgi apparatus

References:
PMID 14702039, PMID 15489334, PMID 18669648, PMID 19413330, PMID 16964243, PMID 17974005, PMID 16641997, PMID 19077034, PMID 20068231, PMID 23186163, PMID 21269460, PMID 24275569, PMID 28823707, PMID 28823706, PMID 29084197, PMID 29426865